Heterotrimeric GPCR signaling pathway (through G alpha i and pertussis toxin) ( GPCR signaling (pertussis toxin) )

Organism: Homo sapiens
Source: INOH (Pathway Commons 12) MI0025355

Evidence (PubMed): 14734786

Contains the pathways:
- G alpha i GDP-GTP exchange signaling ( GPCR signaling (pertussis toxin) ) (followed by: )
- Negative regulation of (Binding of G alpha i-GTP and adenylate cyclase) ( GPCR signaling (pertussis toxin) )
- Negative regulation of (Binding of GPCR ligand and GPCR) ( GPCR signaling (pertussis toxin) )
- Adenylate cyclase inactivation signaling ( GPCR signaling (pertussis toxin) )
- Negative regulation of (G alpha i GDP-GTP exchange signaling) ( GPCR signaling (pertussis toxin) )

Steps, following the curated links (steps without a link are placed after those that make their inputs):

Step 1. Dissociation
GPCR:G proteins {form 4} [plasma membrane] → G alpha i_GTP [plasma membrane] + G beta:G gamma [plasma membrane] + GPCR [integral component of plasma membrane]
Where:
  GPCR:G proteins {form 4} = complex of G alpha i_GTP:(G beta:G gamma), GPCR
  G alpha i_GTP:(G beta:G gamma) = complex of G alpha i_GTP, G beta:G gamma
  G alpha i_GTP = complex of G alpha i, GTP
  G alpha i: any of GNAI1, GNAI2
  G beta:G gamma = complex of G gamma, G beta
  G gamma: any of GNGT2
  G beta: any of GNB5, GNB3
  GPCR: any of FZD2, DRD2, SMO, GRM8, AGTR2, ADORA1, FZD3, DRD3, FZD6, CXCR2, CXCR1, FZD7, DRD5, DRD4, GRM2, GRM6, AGTR1, GRM4, GRM3, GRM7, FZD10, FZD9, FZD1, DRD1, GRM1, FZD4, FZD8, GRM5, ADORA2B, ADORA2A, FZD5
Evidence (PubMed): 14734786

Step 2. Binding
G alpha i_GDP + G beta:G gamma → G alpha i_GDP:(G beta:G gamma)
Takes place in: plasma membrane
Where:
  G alpha i_GDP = complex of GDP, G alpha i
  G alpha i_GDP:(G beta:G gamma) = complex of G alpha i_GDP, G beta:G gamma
Evidence (PubMed): 14734786

Step 3. Binding
GPCR ligand [extracellular] + GPCR [integral component of plasma membrane] → GPCR ligand:GPCR [plasma membrane]
Where:
  GPCR ligand: any of IFNG, IFNB1, IFNA17, IFNA14, IFNA5, IFNA21, IFNA7, IFNA10, INHBA, IFNA1, PDGFA, FGF10, CGA, IFNA2, IL16, CCK, KNG1, VEGFD, SST, WNT1, IL10, WNT11, AGT, BMP7, BDNF, SCT, GIP, FGF5, BMP15, FGF6, IL15, TNFSF10, CD86, DLL4, TNF, LTA, FGF7, AREG, CD80, LIF, EDN3, WNT7B, EREG, WNT3A, WNT3, GAST, TRH, NRG4, MLN, IGF2, WNT8B, WNT2B, IL6, FGF1, GDF3, NRG1, IL7, FGF3, LEP, TAC1, WNT9B, WNT9A, WNT7A, WNT4, GDF6, INS, FGF23, NODAL, NPY, FGF20, WNT10B, MSTN, JAG2, FGF9, IL3, PYY, HBEGF, WNT10A, FGF21, POMC, FASLG, AVP, GAL, OXT, KITLG, IL11, IHH, THPO, EDN2, TXLNA, INHBE, NPPA, IL13, VEGFC, VEGFB, IL18, VEGFA, GDF7, GNRH1, CSF3, BMP8B, NGF, TGFB1, TGFA, EGF, FGF19, NDP, GDF10, INHBC, PDGFB, CSF2, IGF1, IFNA16, IFNA4, IFNA6, BMP3, BMP4, BMP2, PRLH, IFNW1, WNT6, FGF18, BTC, DLL1, JAG1, FGF22, WNT5B, WNT8A, DLL3, TGFB2, DBI, FGF17, WNT16, GRP, GDNF, IL17A, GDF5, FGF14, FGF11, FGF13, IFNA8, NTF4, HGF, DHH, FGF16, NRG2, EDN1, CALCB, PPY, WNT5A, GHRH, VIP, GCG, CD40LG, BMP10, GDF11, IL12B, WNT2, IL12A, CXCL8, CALCA, FGF2, INHBB, NTF3, GH1, PRL, SHH, NRG3, TAC3, LHB, FSHB, TSHB, TGFB3, IL5, IL4, INHA, FGF4, BMP6, BMP5, GDF2, IL9, GDF9, CRH, FGF8, EPO, IL1B, IL1A
  GPCR ligand:GPCR = complex of GPCR, GPCR ligand
Evidence (PubMed): 14734786

Participating genes (sub-pathways included) (254): ADCY1, ADCY10, ADCY2, ADCY3, ADCY4, ADCY5, ADCY6, ADCY7, ADCY8, ADCY9, ADORA1, ADORA2A, ADORA2B, AGT, AGTR1, AGTR2, AREG, AVP, BDNF, BMP10, BMP15, BMP2, BMP3, BMP4, BMP5, BMP6, BMP7, BMP8B, BTC, CALCA, CALCB, CCK, CD40LG, CD80, CD86, CGA, CRH, CSF2, CSF3, CXCL8, CXCR1, CXCR2, DBI, DHH, DLL1, DLL3, DLL4, DRD1, DRD2, DRD3, DRD4, DRD5, EDN1, EDN2, EDN3, EGF, EPO, EREG, FASLG, FGF1, FGF10, FGF11, FGF13, FGF14, FGF16, FGF17, FGF18, FGF19, FGF2, FGF20, FGF21, FGF22, FGF23, FGF3, FGF4, FGF5, FGF6, FGF7, FGF8, FGF9, FSHB, FZD1, FZD10, FZD2, FZD3, FZD4, FZD5, FZD6, FZD7, FZD8, FZD9, GAL, GAST, GCG, GDF10, GDF11, GDF2, GDF3, GDF5, GDF6, GDF7, GDF9, GDNF, GH1, GHRH, GIP, GNAI1, GNAI2, GNAS, GNB3, GNB5, GNGT2, GNRH1, GRM1, GRM2, GRM3, GRM4, GRM5, GRM6, GRM7, GRM8, GRP, HBEGF, HGF, IFNA1, IFNA10, IFNA14, IFNA16, IFNA17, IFNA2, IFNA21, IFNA4, IFNA5, IFNA6, IFNA7, IFNA8, IFNB1, IFNG, IFNW1, IGF1, IGF2, IHH, IL10, IL11, IL12A, IL12B, IL13, IL15, IL16, IL17A, IL18, IL1A, IL1B, IL3, IL4, IL5, IL6, IL7, IL9, IMR_0100469, INHA, INHBA, INHBB, INHBC, INHBE, INS, JAG1, JAG2, KITLG, KNG1, LEP, LHB, LIF, LTA, MLN, MSTN, NDP, NGF, NODAL, NPPA, NPY, NRG1, NRG2, NRG3, NRG4, NTF3, NTF4, OXT, PDGFA, PDGFB, POMC, PPY, PRL, PRLH, PYY, RGS1, RGS10, RGS11, RGS12, RGS13, RGS14, RGS16, RGS17, RGS18, RGS19, RGS2, RGS20, RGS3, RGS4, RGS5, RGS6, RGS7, RGS8, RGS9, SCT, SHH, SMO, SST, TAC1, TAC3, TGFA, TGFB1, TGFB2, TGFB3, THPO, TNF, TNFSF10, TRH, TSHB, TXLNA, VEGFA, VEGFB, VEGFC, VEGFD, VIP, WNT1, WNT10A, WNT10B, WNT11, WNT16, WNT2, WNT2B, WNT3, WNT3A, WNT4, WNT5A, WNT5B, WNT6, WNT7A, WNT7B, WNT8A, WNT8B, WNT9A, WNT9B